Relations of Homo sapiens TSPYL2 in PhosphoSitePlus, through Pathway Commons

TSPYL2 has its phosphorylation controlled by CDK2 [PMID 11395479, 18669648, 20736484, 21712546, 23186163, 24637012 and 1 more].